# Trim52 (tripartite motif-containing 52)

Organism: Rattus norvegicus
Source: UbiBrowser, known E3 ligase substrates

E3 family: RING

Substrates (1):
- Nfkbia (NFKB inhibitor alpha): CONCLUSIONS TRIM52 activated the NF-kappaB signaling pathway by promoting IkappaBalpha ubiquitination, thereby regulating LPS-induced microglial cell activation and the inflammatory response.; PMID 33122622
